esculetin
Homo sapiens, Comparative Toxicogenomics Database, MeSH C007628

Esculetin results in increased expression of protein:
- CDKN1A, CDKN1B, TP53 (PMID 31313495)
- BAK1, BAX (PMID 26388407)
- MAPK8, MAPK9 (PMID 16051289)
- TNFRSF10A (PMID 19786087)

Esculetin results in decreased expression of protein:
- BCL2, BCL2L1 (PMID 26388407)
- CCND1, SP1 (PMID 31313495)
- ALOX15 (PMID 30171828)

Esculetin results in increased phosphorylation of protein:
- AKT1, MAPK1, MAPK3 (PMID 24995577)
- MAPK8 (PMID 19786087)

Esculetin affects the localization of protein:
- NFE2L2, NFKB1, RELA (PMID 30171828)
- BAX (PMID 19786087)

Esculetin results in increased cleavage of protein:
- CASP3, CASP7, CASP9 (PMID 31313495)
- PARP1 (PMID 26388407)

Esculetin affects the expression of protein:
- BAX, BCL2 (PMID 24995577)
- SOD1 (PMID 30171828)

Esculetin results in increased activity of protein:
- CASP3, CASP9 (PMID 24995577)

Esculetin results in increased localization of protein:
- NFE2L2 (PMID 20933534)

Esculetin results in increased expression of mRNA:
- NQO1 (PMID 20933534)

Esculetin results in increased degradation of protein:
- TP53 (PMID 14634213)

Interactions in context:
- [esculetin co-treated with Paclitaxel] results in increased expression of BAX protein (PMID 16051289)
- [esculetin co-treated with Paclitaxel] results in decreased expression of BCL2L1 protein (PMID 16051289)
- [Arsenic Trioxide co-treated with esculetin] results in increased cleavage of BID protein (PMID 19428345)
- [esculetin co-treated with Paclitaxel] results in increased cleavage of and results in increased activity of CASP3 protein (PMID 16051289)
- [esculetin co-treated with Paclitaxel] results in increased cleavage of and results in increased activity of CASP8 protein (PMID 16051289)
- COMT protein results in increased methylation of esculetin (PMID 11160877)
- [Arsenic Trioxide co-treated with esculetin] affects the localization of CYCS protein (PMID 19428345)
- [esculetin co-treated with Paclitaxel] affects the localization of CYCS protein (PMID 16051289)
- [esculetin co-treated with Paclitaxel] results in increased expression of FAS protein (PMID 16051289)
- [esculetin co-treated with Paclitaxel] results in increased expression of FASLG protein (PMID 16051289)
- [esculetin co-treated with Paclitaxel] results in decreased expression of MAPK1 protein (PMID 16051289)
- esculetin results in decreased phosphorylation of and results in decreased activity of MAPK1 protein (PMID 16051289)
- [esculetin co-treated with Paclitaxel] results in decreased expression of MAPK14 protein (PMID 16051289)
- esculetin results in decreased phosphorylation of and results in decreased activity of MAPK14 protein (PMID 16051289)
- [esculetin co-treated with Paclitaxel] results in decreased expression of MAPK3 protein (PMID 16051289)
- esculetin results in decreased phosphorylation of and results in decreased activity of MAPK3 protein (PMID 16051289)
- [esculetin co-treated with Paclitaxel] results in increased expression of MAPK8 protein (PMID 16051289)
- [esculetin co-treated with Paclitaxel] results in increased expression of MAPK9 protein (PMID 16051289)
- esculetin results in increased expression of and results in increased activity of NQO1 protein (PMID 20933534)
- UGT2B15 protein results in increased metabolism of esculetin (PMID 7835232)

Effects on cell and tissue processes:
- esculetin results in increased apoptotic DNA fragmentation, in Blood, Cell Line, Tumor (PMID 24995577)
- Acetylcysteine inhibits the reaction [esculetin results in increased apoptotic process], in Stomach, Cell Line, Tumor (PMID 26388407)
- benzyloxycarbonyl-valyl-alanyl-aspartic acid analog inhibits the reaction [esculetin results in increased apoptotic process], in Stomach, Cell Line, Tumor (PMID 26388407)
- Cyclosporine inhibits the reaction [esculetin results in increased apoptotic process], in Stomach, Cell Line, Tumor (PMID 26388407)
- esculetin results in increased apoptotic process, in Stomach, Cell Line, Tumor (PMID 26388407)
- esculetin results in increased apoptotic process, in Colon, Cell Line, Tumor (PMID 31313495)
- esculetin results in decreased cell growth, in Blood, Cell Line, Tumor (PMID 30171828)
- benzyloxycarbonyl-valyl-alanyl-aspartic acid analog inhibits the reaction [esculetin results in decreased cell population proliferation], in Stomach, Cell Line, Tumor (PMID 26388407)
- esculetin results in decreased cell population proliferation, in Blood, Cell Line, Tumor (PMID 24995577)
- esculetin results in decreased cell population proliferation, in Stomach, Cell Line, Tumor (PMID 26388407)
- esculetin results in decreased cellular metabolic process, in Colon, Cell Line, Tumor (PMID 31313495)
- [esculetin results in increased negative regulation of mitotic cell cycle] which results in increased G0 to G1 transition, in Colon, Cell Line, Tumor (PMID 31313495)
- esculetin results in decreased glutathione biosynthetic process, in Blood, Cell Line, Tumor (PMID 24995577)
- esculetin results in decreased natural killer cell mediated cytotoxicity, in Lymphocytes (PMID 3081633)
- esculetin results in increased negative regulation of mitotic cell cycle, in Blood, Cell Line, Tumor (PMID 24995577)
- esculetin results in increased negative regulation of mitotic cell cycle, in Colon, Cell Line, Tumor (PMID 31313495)
- Acetylcysteine inhibits the reaction [esculetin results in increased reactive oxygen species biosynthetic process], in Stomach, Cell Line, Tumor (PMID 26388407)
- Cyclosporine inhibits the reaction [esculetin results in increased reactive oxygen species biosynthetic process], in Stomach, Cell Line, Tumor (PMID 26388407)
- esculetin inhibits the reaction [Tetradecanoylphorbol Acetate results in increased reactive oxygen species biosynthetic process], in Endothelial Cells (PMID 10865939)
- esculetin results in increased reactive oxygen species biosynthetic process, in Stomach, Cell Line, Tumor (PMID 26388407)
- Cyclosporine inhibits the reaction [esculetin affects regulation of mitochondrial membrane potential], in Stomach, Cell Line, Tumor (PMID 26388407)
- esculetin affects regulation of mitochondrial membrane potential, in Blood, Cell Line, Tumor (PMID 24995577)
- esculetin affects regulation of mitochondrial membrane potential, in Stomach, Cell Line, Tumor (PMID 26388407)
- esculetin results in increased release of cytochrome c from mitochondria, in Blood, Cell Line, Tumor (PMID 24995577)
- esculetin results in increased superoxide anion generation, in Blood, Cell Line, Tumor (PMID 24995577)
- esculetin results in increased superoxide dismutase activity, in Blood, Cell Line, Tumor (PMID 30171828)
